Relations of Homo sapiens KLRD1 in Comparative Toxicogenomics Database, through Pathway Commons
Pathway Commons computed the links between genes from records about chemicals. Many just mean that two genes share a chemical or a treatment in the cited papers.

KLRD1 is affected by Aflatoxin B2 alpha [PMID 30157460]; CGP 52608 [PMID 28238834]; Zinc deficiency [PMID 22171008]; arsenite(3-) [PMID 23974009]; benzo[a]pyrene [PMID 22228805, 22316170, 27901495, 30157460]; dioxygen [PMID 26516004]; folic acid [PMID 21867686]; mercury dichloride [PMID 27188386]; methotrexate [PMID 17400583]; nickel atom [PMID 24768652]; paracetamol [PMID 17093179]; silicon dioxide [PMID 23806026]; sodium arsenite [PMID 34032870].
KLRD1 is in a complex with RORA.